EC 6.2.1.17: propionate--CoA ligase

Other names: propionyl-CoA synthetase
Class: Ligases (EC 6.-.-.-) > Forming carbon-sulfur bonds (EC 6.2.-.-) > Acid--thiol ligases (EC 6.2.1.-)
Reaction catalysed:
- propanoate + ATP + CoA = propanoyl-CoA + AMP + diphosphate
Rhea reactions: propanoate + ATP + CoA = propanoyl-CoA + AMP + diphosphate (RHEA:20373)
Comments:
- Propenoate can act instead of propanoate.
- Not identical with EC 6.2.1.1 or EC 6.2.1.2.
Cofactors recorded on its proteins: Mg(2+) (7), Mn(2+) (6)
Pathways recorded on its proteins:
- Secondary metabolite biosynthesis (3)
- Organic acid metabolism; propanoate degradation (2)
- Antibiotic biosynthesis; penicillin G biosynthesis (1)

Swiss-Prot proteins (21 in 11 organisms):
- Aspergillus oryzae (strain ATCC 42149 / RIB 40) (Yellow koji mold): ppsA (Q2UB01)
- Bos taurus (Bovine): ACSS3 (A7MB45)
- Escherichia coli (strain K12): prpE (P77495)
- Homo sapiens (Human): ACSS1 (Q9NUB1), ACSS2 (Q9NR19), ACSM3 (Q53FZ2), ACSS3 (Q9H6R3)
- Humulus lupulus (European hop): CCL3 (M4IS88), CCL4 (M4IQQ5)
- Metallosphaera sedula (strain ATCC 51363 / DSM 5348 / JCM 9185 / NBRC 15509 / TH2): Msed_0406 (A4YDT1), Msed_0394 (A4YDR9)
- Mus musculus (Mouse): Acss1 (Q99NB1), Acss2 (Q9QXG4), Acsm3 (Q3UNX5), Acss3 (Q14DH7)
- Penicillium rubens (strain ATCC 28089 / DSM 1075 / NRRL 1951 / Wisconsin 54-1255) (Penicillium chrysogenum): phl (B6HVC6)
- Pongo abelii (Sumatran orangutan) (Pongo pygmaeus abelii): ACSM3 (Q5REV5), ACSS3 (Q5REB8)
- Rattus norvegicus (Rat): Acsm3 (Q6SKG1), Acss3 (A0A0G2K047)
- Salmonella typhimurium (strain LT2 / SGSC1412 / ATCC 700720): prpE (P55912)
